Organism: Neisseria meningitidis serogroup B (strain ATCC BAA-335 / MC58)

Sub-pathway: dUMP from dCTP (dUTP route)
Step 1 of 2: dCTP deaminase, gene dcd (NMB0849), UniProt P63904, EC 3.5.4.13
  dCTP + H2O + H(+) = dUTP + NH4(+) [RHEA:22680]
  Function: Catalyzes the deamination of dCTP to dUTP.
  Evidence for the pathway: by sequence model
Step 2 of 2: Deoxyuridine 5'-triphosphate nucleotidohydrolase, gene dut (NMB0893), UniProt Q9JZU7, EC 3.6.1.23
  dUTP + H2O = dUMP + diphosphate + H(+) [RHEA:10248]
  Cofactors: Mg(2+)
  Function: This enzyme is involved in nucleotide metabolism: it produces dUMP, the immediate precursor of thymidine nucleotides and it decreases the intracellular concentration of dUTP so that uracil cannot be incorporated into DNA.
  Evidence for the pathway: by sequence model

Pathway: dUMP biosynthesis (pyrimidine metabolism) in Neisseria meningitidis serogroup B (strain ATCC BAA-335 / MC58).
